Signed pathway graph from BioCarta. Organism: Homo sapiens.

- G2 phase of mitotic cell cycle activates or gives rise to (+) CDC2/cyclin B
- G2 phase of mitotic cell cycle promotes (+) cell cycle arrest (process)
- M phase of mitotic cell cycle activates or gives rise to (+) CDC2/cyclin B
- S phase of mitotic cell cycle activates transcription of (+) CCNB1
- CAK activates or gives rise to (+) CDC2/cyclin B
- RASGRF1 activates or gives rise to (+) CDC2/cyclin B
- XPO1 activates or gives rise to (+) CDC2/cyclin B
- CDC2/Cyclin B/PTC1 is a complex of G2 phase of mitotic cell cycle, PTCH, CDC2/cyclin B
- CDC2/Cyclin B/PTC1 promotes (+) cell cycle arrest (process)
- SHH/PTC1 is a complex of M phase of mitotic cell cycle, SHH, CDC2/Cyclin B/PTC1
- CDC2/cyclin B is a complex of S phase of mitotic cell cycle, SHH, CDC2/Cyclin B/PTC1, CCNB1, CDC2
- CDC2/cyclin B promotes (+) re-entry into mitotic cell cycle (process)

Genes (5): CCNB1, PTCH1, RASGRF1, SHH, XPO1

Pathway: sonic hedgehog receptor ptc1 regulates cell cycle